STT3A
Type: protein
Organism: Homo sapiens
Identifier: P46977
Protein name: Dolichyl-diphosphooligosaccharide--protein glycosyltransferase subunit STT3A

Targets:
1. STT3A is a component of OST-A complex (complex). PMID 31831667
2. STT3A stabilizes CD274 by glycosylation. PMID 29765039